SynGO synapse annotation of Actg1
GO-CAM causal activity model. Organism: Rattus norvegicus.
Rationale: Electron microscopy of post-embedding immunogold-labelled Rat cerebellar tissue sections (from P5, P12 and adult) stained with an antibody specific for γ-actin. γ-actin was localized to both the presynapse and postsynapse, but was especially present in the dendritic spines. 9/6/2017 Pim Ticket made under IC flag since inferred form known function of actin and the actin cytoskeleton.. Experimental description: Sprague-Dawley Rats

Annotated activities:
1. structural constituent of postsynaptic actin cytoskeleton, enabled by Actg1 [PMID 9875357]
   occurs in: cerebellum [PMID 9875357]

Gene products: Actg1